Caption: Mitochondrial dysfunction as an effector mechanism of OIS and replicative senescence (short telomeres). The oncogenic activity of the Ras/mitogen-activated protein kinase pathway induces a replication stress () and mitochondrial biogenesis leading to DNA damage and the activation of the p53 and Rb pathways. The activity of these tumor suppressors converge in the mitochondria to induce a senescence effector pathway characterized here as a metabolic checkpoint and oxidative stress. This is not a linear pathway, since the effects of mitochondrial dysfunction can activate the p53 and Rb pathways, generating positive feedback mechanisms that we propose contribute to keeping cells senescent.
Paper: Mitochondrial Dysfunction Contributes to Oncogene-Induced Senescence . Olga Moiseeva, et al. Mol Cell Biol. 2009 Aug;29(16):4495-4507. PMC2725737, F9
Pathway figure: Mitochondrial dysfunction as an effector mechanism of OIS and replicative senescence (short telomeres)
